Organism: Homo sapiens

Complexes listed under this subunit:
[this subunit], ERI1 x2 [PDB; PDB:4qoz, PDB:4l8r]

Subunit: SLBP